Pathway figure: Regulation of prophenoloxidase cascade and muscle contraction pathway
Paper: Two Phytoplasmas Elicit Different Responses in the Insect Vector Euscelidius variegatus Kirschbaum. Luciana Galetto, et al. Infect Immun. 2018 May;86(5):e00042-18. PMC5913835, FIG 1

Caption: Regulation of prophenoloxidase cascade and muscle contraction pathway. (A) During Euscelidius variegatus infection with flavescence dorée (FDp) or chrysanthemum yellows (CYp) phytoplasmas, the prophenoloxidase (ProPO) cascade, which produces melanine as innate immunity response, is regulated in reverse manners, being activated in FDp and inhibited in CYp-infected insects. (B) The expression of most of genes involved in muscle contraction was altered upon CYp infection (indicated in colored boxes). DHPR, dihydropyridine receptor; RyR2, ryanodine receptor; TnC, troponin C; SERCA2a, calcium-transporting ATPase sarcoplasmic/endoplasmic reticulum. Data in the heat map of expression are indicated as follows: red and green correspond to up- and downregulation levels, respectively, during CYp infection compared with infection by FDp. (Republished from reference with permission.)
